Enzyme: oxalate oxidase
EC 1.2.3.4
Class: Oxidoreductases > Acting on the aldehyde or oxo group of donors > With oxygen as acceptor
Systematic name: oxalate:oxygen oxidoreductase
Also called: aero-oxalo dehydrogenase; oxalic acid oxidase

Reaction
oxalate + O2 + 2 H+ = 2 CO2 + H2O2

Reactions in KEGG
Oxalate + Oxygen <=> Hydrogen peroxide + 2 CO2 (R00273)

Substrates
oxalate; O2; H+

Products
CO2; H2O2

Pathways
Glyoxylate and dicarboxylate metabolism (map00630)

Comment
Contains Mn2+ as a cofactor. The enzyme is not a flavoprotein as had been thought [3].

Orthologs
oxalate oxidase (K28780)

History
EC 1.2.3.4 created 1961

References
DATTA PK and MEEUSE BJ. Moss oxalic acid oxidase-a flavoprotein. Biochim Biophys Acta 17:602-3 (1955) PMID:13250021
Kotsira VP and Clonis YD. Oxalate oxidase from barley roots: purification to homogeneity and study of some molecular, catalytic, and binding properties. Arch Biochem Biophys 340:239-49 (1997) PMID:9143327
Requena L and Bornemann S. Barley (Hordeum vulgare) oxalate oxidase is a manganese-containing enzyme. Biochem J 343 Pt 1:185-90 (1999) PMID:10493928
